Effect of ileal bile acid transporter in the proximal ileum
Inhibition of ileal bile acid transporter: An emerging therapeutic strategy for chronic idiopathic constipation. Paula Mosińska, et al. World J Gastroenterol. 2015 Jun 28;21(24):7436-7442. PMC4481438, F1

Effect of ileal bile acid transporter in the proximal ileum. BA synthesis is a major metabolic pathway for catabolism of cholesterol. Primary BAs, CA and CDCA, are obtained via the alternative (acidic) pathway, initiated by mitochondrial CYP27A1, or by the classical (neutral) biosynthetic pathway, catalyzed by microsomal CYP7A1. CYP7A1 is a rate-limiting enzyme that regulates the overall rate of BA synthesis in the liver. The activity of CYP7A1 depends upon the quantity of BAs absorbed in the intestine. Inhibition of IBAT contributes to upregulation of BA synthesis and therefore promotes the maintenance of BA pool size. Simultaneously, a decrease in the concentration of serum LDL and an increase of C4 level, which is a surrogate for CYP7A1 activity, may occur. BACS and BAT are two key enzymes involved in the conjugation of BA to amino acids (G or T). In the intestine, conjugated G/T-CDCA and G/T-CA are dehydroxylated to the secondary BAs, DCA and LCA. The action of a selective IBAT inhibitor increases the concentration of BAs entering the proximal colon, which in turn stimulates colonic motility and secretion resulting in enhanced laxative properties. BA: Bile acid; BACS: Bile acid CoA synthase; BAT: Bile acid amino acid transferase; CA: Cholic acid; CDCA: Chenodeoxycholic acids; CYP27A1: Sterol 27 hydroxylase; CYP7B1: Nonspecific 7α-hydroxylase; DCA: Deoxycholic acid; G: Glycine; IBAT: Ileal bile acid transporter; LCA: Lithocholic acid; LDL: Low-density lipoprotein; T: Taurine. Modified from[-].

Automatic matches of the figure's words to Homo sapiens gene names (unchecked): CYP27A1, CYP7B1, CYP8B1
